Pathway figure: Schematic depicting the hormonal regulation of the mammalian Hippo signaling pathway
Paper: Regulation of Tissue Growth by the Mammalian Hippo Signaling Pathway. Kevin I. Watt, et al. Front Physiol. 2017;8:942. PMC5705614, F2
Automatic matches of the figure's words to Homo sapiens gene names (unchecked): LPA, RHOA, APC, RAC1, AMOT

Caption: Schematic depicting the hormonal regulation of the mammalian Hippo signaling pathway. In response to hormonal stimuli including S1P, LPA, Estrogen, Epinephrine and Glucagon, the activity of YAP and TAZ can be enhanced via the GPCR G-proteins Gαq/11, Gα12/13, or Gαi/o, or inhibited via Gαs signaling axis. When active, these stimuli influence YAP and TAZ phosphorylation/localization through modulation of F-actin/RHOA/RAC1. YAP can also be phosphorylated and sequestered by the AMOT family of proteins. In addition to regulation by GPCR signaling, YAP, and TAZ activity is altered by secreted proteins such as WNT and by glucocorticoids.
